Rcor2 (MGI:MGI:1859854)
Organism: Mus musculus
Type: Gene Ontology causal activity model

Annotated activities:
- Rcor2 has enzyme binding; input Kdm1a [PMID 24843136]
- Rcor2 acts causally upstream of or within negative regulation of DNA-templated transcription [PMID 10734093]
- Rcor2 has protein binding; input Gfi1b [PMID 24843136]
- Rcor2 has protein binding; input Rest [PMID 10734093]
- Rcor2 has protein binding; input Gfi1 [PMID 24843136]
- Rcor2 has transcription corepressor activity [PMID 10734093]
Other statements:
- Rcor2 (located in nucleus) [PMID 10734093]